Reaction: H(+) (MNXM1) [side 1] + ADP (MNXM40333) [side 1] + erythromycin C (MNXM732481) [side 2] + phosphate (MNXM9) [side 1] = ATP (MNXM3) [side 1] + erythromycin C (MNXM732481) [side 1] + H2O (WATER) [side 1]
Mass and charge balanced. Transport between compartments.

The same reaction in each source database:
- ModelSEED: H2O [inside] + ATP [inside] + Erythromycin C [inside] = ADP [inside] + Phosphate [inside] + H+ [inside] + Erythromycin C [outside]

Names: xenobiotic-transporting ATPase; 3.6.3.44-RXN.ce.metaexp.CPD-13951_CPD-13951; ATP phosphohydrolase (steroid-exporting); ATP phosphohydrolase (xenobiotic-exporting); MDR protein; P-glycoprotein; PDR protein; multidrug-resistance protein; pleiotropic-drug-resistance protein; steroid-transporting ATPase
EC numbers: 3.6.3.44 (Transferred entry: 7.6.2.2)
Source identifiers: ModelSEED rxn18784
MetaNetX MNXR175086
